Decrease, Vascular integrity leads to Increase, Hemopericardium
Key event relationship 3678, AOP-Wiki
Upstream event: Decrease, Vascular integrity
Downstream event: Increase, Hemopericardium

Part of:
- Peroxisome proliferator-activated receptor alpha activation leading to early life stage mortality via reduced adenosine triphosphate (AOP 612)
- Peroxisome proliferator-activated receptor alpha activation leading to early life stage mortality via increased reactive oxygen species production (AOP 613)